OptFlux repository model iCyh755: Pentose and glucuronate interconversions
Organism: an organism that the file does not name
2 reactions and 1 gene.
The model file names no subsystems; reactions are grouped by the subsystem or pathway that their identifiers have in BiGG, VMH, KEGG or MetaCyc, so a group may be only a fragment of its pathway.

- H+ + UTP + Glucose-1-phosphate ⇌ PPi + UDP-glucose in the cytosol. UTP:alpha-D-glucose-1-phosphate uridylyltransferase (EC 2.7.7.9), no gene assigned.
- H2O + 2 NAD + UDP-glucose ⇌ 2 NADH + 3 H+ + UDPglucuronate in the cytosol. UDPglucose:NAD+ oxidoreductase (EC 1.1.1.22), encoded by Cyan8802_0920.